O-phospho-L-tyrosyl-[protein] (cpd41812) in ModelSEED biochemistry

Formed in:
- ATP + L-tyrosyl-[protein] <=> ADP + H+ + O-phospho-L-tyrosyl-[protein] (rxn48629)
Consumed in:
- H2O + O-phospho-L-tyrosyl-[protein] <=> Phosphate + L-tyrosyl-[protein] (rxn48638)